Action of PLK inhibition
Polo-like kinase inhibition as a therapeutic target in acute myeloid leukemia. Jan Philipp Bewersdorf, et al. Oncotarget. 2021 Jun 22;12(13):1314-1317. PMC8238245, F1

Five isoforms of polo-like kinases (PLK) have been identified with PLK 1-4 having been associated with a potential role in cell cycle regulation and tumorigenesis. PLK5 is an inactive kinase, almost exclusively expressed in the brain and no studies have associated it with leukemogenesis. PLK1 overexpression has been documented in AML specimens and it functions primarily in the regulation of cell cycle progression, centriole duplication, mitosis, cytokinesis, and DNA damage response. Less is known about its role in the phosphatidylinositol 3-kinase (PI3K)/protein kinase B (Akt)/mammalian target of rapamycin (mTOR) signaling pathway. PLK1 can be inhibited specifically by onvansertib, while volasertib is a pan-PLK inhibitor. Similarly, PLK4 has been linked to mitotic processes and overexpression in solid malignancies has been documented. However, its role in AML is less clear. Conversely, PLK2 and PLK3 expression is increased in response to DNA damage and activation can lead to mitotic arrest and apoptosis. However, preclinical data showing increased methylation and thereby inactivation of PLK2 is associated with a favorable prognosis in AML suggesting a potential pathogenic role of PLK2 in AML.

Possible Homo sapiens genes, matched automatically to the figure's text: MTOR, PLK4, PLK2, PLK3
